EIF3E (Homo sapiens): relations recorded in Comparative Toxicogenomics Database
Pathway Commons computed the links between genes from records about chemicals. Many just mean that two genes share a chemical or a treatment in the cited papers.

EIF3E has its expression controlled by FGF2 [PMID 37664457].
EIF3E has its state changed by AQP7 [PMID 11972053, 32406909]; AQP9 [PMID 11972053, 19341753, 32406909]; AS3MT [PMID 28537708, 32406909]; CTSL [PMID 23968587, 32406909]; GSTO1 [PMID 16930657, 32406909]; OGA; PNP [PMID 12928150, 19248796, 32406909]; SLCO1B1 [PMID 16479312, 32406909].
EIF3E is affected by 17beta-hydroxy-17-methylestra-4,9,11-trien-3-one [PMID 17220478]; 4,4'-sulfonyldiphenol [PMID 34186270]; FR900359 [PMID 37730182]; N-methyl-N'-nitro-N-nitrosoguanidine [PMID 12634122]; aflatoxin B1 [PMID 27153756]; all-trans-retinoic acid [PMID 33167477]; antimycin A [PMID 33512557]; aristolochic acid A [PMID 33212167]; arsenite(3-) [PMID 32406909]; benzo[a]pyrene diol epoxide I [PMID 20382639]; bisphenol A [PMID 25181051, 30903817, 34186270, 37567409]; bisphenol F [PMID 34186270]; cadmium dichloride [PMID 18261755]; chloropicrin [PMID 26352163]; dicrotophos [PMID 28302478]; doxorubicin [PMID 29803840]; enzyme inhibitor [PMID 23301498]; ivermectin [PMID 32959892]; ketoconazole [PMID 36621641]; lead(0) [PMID 28903495]; methylparaben [PMID 31745603]; p-chloromercuribenzoic acid [PMID 26272509]; paracetamol [PMID 22230336]; phenylmercury acetate [PMID 26272509]; ribonucleotide.
EIF3E is affected by rotenone [PMID 33512557]; sodium arsenite [PMID 30528433]; sunitinib [PMID 31533062]; theophylline [PMID 16083514]; valproic acid [PMID 23179753, 28001369].
EIF3E is in a complex with G3BP1; NDRG1.